Organism: Homo sapiens

Complexes listed under this subunit:
1. [this subunit] x2 [PDB; PDB:2qep]

Subunit: PTPRN2